GALNT1 (Homo sapiens): relations recorded in Comparative Toxicogenomics Database

GALNT1 is affected by (-)-epigallocatechin 3-gallate [PMID 22079256]; 17beta-estradiol [PMID 14699072]; 2,3,7,8-tetrachlorodibenzodioxine [PMID 19684285, 33387578]; Enterolactone [PMID 19167446]; Gold [PMID 25523186]; Lactic Acid [PMID 30851411]; N(alpha)-methyl-L-tryptophan [PMID 31054353]; NAD [PMID 29935245]; NMN zwitterion [PMID 29935245]; Selenium [PMID 19244175]; T-2 toxin [PMID 31863870]; Vitamin E [PMID 19244175]; aflatoxin B1 [PMID 27153756]; aristolochic acid A [PMID 33212167]; benzo[a]pyrene [PMID 20064835, 27901495]; benzo[a]pyrene diol epoxide I [PMID 19150397]; bisphenol A [PMID 31601247]; carbamazepine [PMID 25979313]; chromium(6+) [PMID 30690063]; cobalt dichloride [PMID 19320972]; coumestrol [PMID 19167446]; cycloheximide [PMID 19684285]; cyclosporin A [PMID 20106945, 25562108, 27989131]; deoxynivalenol [PMID 31863870]; dicrotophos [PMID 28302478].
GALNT1 is affected by disodium selenite [PMID 18175754]; fulvestrant [PMID 31601247]; kojic acid [PMID 16595896]; methyl methanesulfonate [PMID 23649840, 26011545]; perfluorooctanoic acid [PMID 26879310]; potassium chromate [PMID 22079256, 22714537]; quercetin [PMID 15309432]; tert-butyl hydroperoxide [PMID 15336504]; valproic acid [PMID 17292431, 25979313].